MNXR206715: reaction in the MetaNetX namespace

Reaction: 3(S),10(R)-OH-octadeca-6-trans-4,12-cis-trienoyl-CoA (MNXM1560425) + H2O (WATER) = H(+) (MNXM1) + CoA (MNXM727276) + 3(S),10(R)-OH-octadeca-6-trans-4,12-cis-trienoate (MNXM730081)
Mass and charge balanced.

The same reaction in each source database:
- VMH RE3444C: Water + 3(S),10(R)-OH-octadeca-6-trans-4,12-cis-trienoyl-CoA => h + Coenzyme A + 3(S),10(R)-OH-octadeca-6-trans-4,12-cis-trienoate
- VMH RE3444M: Water + 3(S),10(R)-OH-octadeca-6-trans-4,12-cis-trienoyl-CoA => h + Coenzyme A + 3(S),10(R)-OH-octadeca-6-trans-4,12-cis-trienoate
- VMH RE3444X: Water + 3(S),10(R)-OH-octadeca-6-trans-4,12-cis-trienoyl-CoA => h + Coenzyme A + 3(S),10(R)-OH-octadeca-6-trans-4,12-cis-trienoate
